pyruvate, phosphate dikinase (EC 2.7.9.1): catalytic mechanism

Pyruvate phosphate dikinase (PPDK) catalyses the interconversion of ATP, Pi , and pyruvate with AMP, PPi , and PEP. The enzyme has a three-domain structure consisting of consecutive N-terminal, central His455, and C-terminal domains. The nucleotide binding site is located within the N-terminal part of the polypeptide chain, whereas the pyruvate/PEP binding site is located within the C-terminal part of the chain. The first and second partial reactions take place in the active site formed at the interface of the N-terminal domain (which binds Mg(II), ATP, and Ppi) and the central domain (which contributes the catalytic His455) in PPDK conformer 1. The third partial reaction takes place in the active site formed at the interface of the C-terminal domain (which binds Mg(II) and pyruvate) and the central domain (which contributes the phosphorylated His455) in PPDK conformer 2.
Reference protein: Pyruvate, phosphate dikinase, ppdK (P22983) of Clostridium symbiosum (Bacteroides symbiosus)
Reaction: pyruvate (CHEBI:15361) + ATP(4-) (CHEBI:30616) + hydrogenphosphate (CHEBI:43474) => adenosine 5'-monophosphate(2-) (CHEBI:456215) + phosphonatoenolpyruvate (CHEBI:58702) + diphosphate(3-) (CHEBI:33019) + hydron (CHEBI:15378)

Mechanism proposal 1 (rating 3 of 3): Phosphoryl transfer is mediated by a carrier histidine, this His455 attacks the beta phosphate of the ATP in a nucleophilic substitution that results in His455 carrying a pyrophosphate moiety and the AMP product. Free phosphate attacks the terminal phosphate of the His455 pyrophosphate moiety in a nucleophilic substitution, resulting in free pyrophosphate and phosphorylated His455. In a proton relay chain involving bulk solvent, Tyr851, water, Ser764 and Cys831 the CH3 group of the pyruvate substrate is deprotonated. This initiates a double bond rearrangement that causes the ketone carbonyl group to attack the phosphorylated His455 in a nucleophilic substitution generating free His455 and the final product.
Step 1. His455 attacks the beta phosphate of the ATP in a nucleophilic substitution that results in His455 carrying a pyrophosphate moiety and the AMP product.
Step 2. Free phosphate attacks the terminal phosphate of the His455 pyrophosphate moiety in a nuclephilic substitution, resulting in free pyrophosphate and phosphorylated His455.
Step 3. In a proton relay chain involving bulk solvent, Tyr851, water, Ser764 and Cys831 the CH3 group of the pyruvate substrate is deprotonated. This initiates a double bond rearrangement that causes the ketone carbonyl group to attack the phosphorylated His455 in a nuclephilic substitution generating free His455 and the final product.
Chemical components: enzyme-substrate complex formation, intermediate terminated, overall product formed, bimolecular nucleophilic substitution, native state of enzyme regenerated, proton relay, enzyme-substrate complex cleavage, intermediate collapse, assisted keto-enol tautomerisation, dephosphorylation, overall reactant used, intermediate formation, proton transfer
References: Investigation of the Catalytic Site within the ATP-Grasp Domain of Clostridium symbiosum Pyruvate Phosphate Dikinase (PMID:11468288); Pyruvate site of pyruvate phosphate dikinase: crystal structure of the enzyme-phosphonopyruvate complex, and mutant analysis. (PMID:11790099); Location of the Phosphate Binding Site withinClostridium symbiosumPyruvate Phosphate Dikinase†,‡ (PMID:9753432)

Catalytic residues:
- Arg337 (Arg337 in PDB 1kc7 chain A, CATH 3.30.470.20): electrostatic stabiliser, hydrogen bond donor
- His455 (His455 in PDB 1kc7 chain A, CATH 3.50.30.10): covalently attached, nucleofuge, nucleophile, polar interaction
- Ser764 (Ser764 in PDB 1kc7 chain A, CATH 3.20.20.60): hydrogen bond acceptor, hydrogen bond donor, proton acceptor, proton donor, proton relay
- Cys831 (Cys831 in PDB 1kc7 chain A, CATH 3.20.20.60): hydrogen bond acceptor, hydrogen bond donor, proton acceptor, proton donor, proton relay
- Tyr851 (Tyr851 in PDB 1kc7 chain A, CATH 3.20.20.60): hydrogen bond acceptor, hydrogen bond donor, proton acceptor, proton donor, proton relay
- Met103 (Met103 in PDB 1kc7 chain A, CATH 3.30.1490.20), main-N: electrostatic stabiliser, hydrogen bond donor
- Arg92 (Arg92 in PDB 1kc7 chain A, CATH 3.30.1490.20): electrostatic stabiliser, hydrogen bond donor
- Lys22 (Lys22 in PDB 1kc7 chain A, CATH 3.30.1490.20): electrostatic stabiliser, hydrogen bond donor
- Gly101 (Gly101 in PDB 1kc7 chain A, CATH 3.30.1490.20), main-N: electrostatic stabiliser, hydrogen bond donor
